4-Methyl-5--2-hydroxyethyl-thiazole (cpd02636) in ModelSEED biochemistry

formula C6H9NOS, charge 0, mass 143.0; SMILES Cc1ncsc1CCO; InChIKey BKAWJIRCKVUVED-UHFFFAOYSA-N

Synonyms: 2-(4-methyl-1,3-thiazol-5-yl)ethanol; 4-Methyl-5-(2'-hydroxyethyl)-thiazole; 4-Methyl-5-(2-hydroxyethyl)-thiazole; 4-Methyl-5-thiazolethanol; 4-methyl-5-(2'-hydroxyethyl)-thiazole; 4-methyl-5-(2-hydroxyethyl)-thiazole; 4-methyl-5-(beta-hydroxyethyl)thiazole; 5-(2-Hydroxyethyl)-4-methylthiazole

KEGG C04294; MetaCyc THZ; ChEBI 17957; BiGG 4mhetz

Formed in:
- H2O + Thiamin <=> H+ + Toxopyrimidine + 4-Methyl-5--2-hydroxyethyl-thiazole (rxn01537, EC 3.5.99.2)
- Thiamin + Pyridine <=> Heteropyrithiamine + 4-Methyl-5--2-hydroxyethyl-thiazole (rxn02055, EC 2.5.1.2)
- L-Tyrosine + L-Cysteine + 1-Deoxy-D-xylulose => H2O + CO2 + NH3 + Pyruvate + 2 H+ + 4-Methyl-5--2-hydroxyethyl-thiazole + 4-Hydroxy-benzylalcohol (rxn10816)
- L-Tyrosine + L-Cysteine + 1-Deoxy-D-xylulose <=> CO2 + 4-Methyl-5--2-hydroxyethyl-thiazole + p-methylolphenol (rxn13148)
- 4-Methyl-5--2-hydroxyethyl-thiazole [inside] <=> 4-Methyl-5--2-hydroxyethyl-thiazole [outside] (rxn29192)
- H2O + 5-(2-Hydroxyethyl)-3-(4-hydroxy-2-methylpyrimidin-5-ylmethyl)-4-methylthiazolium chloride <=> H+ + 4-Methyl-5--2-hydroxyethyl-thiazole + 5-(hydroxymethyl)-2-methyl-4(1H)-pyrimidinone (rxn46307)
Consumed in:
- 4-Methyl-5--2-hydroxyethyl-thiazole => Pyruvate + Glyceraldehyde3-phosphate (rxn01963)
- ATP + 4-Methyl-5--2-hydroxyethyl-thiazole <=> ADP + H+ + 4-Methyl-5--2-phosphoethyl-thiazole (rxn03075, EC 2.7.1.50)